1,4-alpha-D-glucan:phosphate alpha-D-glucosyltransferase
KEGG reaction R06050

Equation:
1,4-alpha-D-Glucan(n) + Orthophosphate <=> 1,4-alpha-D-Glucan(n-1) + D-Glucose 1-phosphate

Compounds:
* Orthophosphate (C00009, H3PO4)
* D-Glucose 1-phosphate (C00103, C6H13O9P)

Enzymes:
* glycogen phosphorylase (EC 2.4.1.1)

Comment:
* Same as: R01821

Cross-references:
* RHEA: 41735
